Reaction: acetyl-CoA (MNXM1104266) + Fatty-Acids (MNXM728578) = acetate (MNXM26) + Saturated-Fatty-Acyl-CoA (MNXM728071)
Not balanced or not checked.

The same reaction in each source database:
- ModelSEED: Acetate + Saturated-Fatty-Acyl-CoA = Acetyl-CoA + Fatty-Acids

Names: acyl-CoA:acetate CoA-transferase; ACECOATRANS-RXN.c; acetate CoA-transferase; acetate coenzyme A-transferase; butyryl CoA:acetate CoA transferase; butyryl coenzyme A transferase; succinyl-CoA:acetate CoA transferase
EC numbers: 2.8.3.8 (acetate CoA-transferase)
Source identifiers: ModelSEED rxn19023
MetaNetX MNXR175245
